Protein complexes predicted from mass spectrometry experiments, hu.MAP 3.0, confidence level 5 of 6 (1 is the highest)
Organism: Homo sapiens
Each line gives the genes, then the name.

SH3BP5, RAB25, RAB11A, RAB11B, WDR44, RAB11FIP1, RAB11FIP2, SH3BP5L, BICD1 -> Complex 10796.1
ANKRD33B, HPCAL1, NCALD, MAP3K9, HPCA, MAP3K10, SSX1, TIPARP, DTX2 -> Complex 10797.1
HDAC3, ETV3, HELZ, ERF, KANK2, Q6GMV1, KIF21A, CCAR2, CHD6, SMG7, WDR90, BEGAIN, CELA1 -> Complex 10798.1
LDB3, LATS1, MYL1, MYH3, PYGM, MYH1, MYH7, MYH6, MYH8, NEB, ACTN2, TNNT3, MYOM1, MYOM2, MYBPC1, TLE3, MYBPC2, HIF1A, TSPAN33, TTN, MYL11, RSPH6A, MYOZ1, MYH2, MYH13, MYH4 -> Complex 10799.1
TRIM23, SET, ZNF672, FAM111B, REPIN1 -> Complex 10800.1
AXIN1, FRAT2, GSK3A, GSK3B, FRAT1, RILPL2, GSKIP, AXIN2 -> Complex 10801.1
HSPB6, HSPB1, MAP1B -> Complex 10802.1
ASB14, PARS2, ARHGEF4 -> Complex 10803.1
BICD2, BORCS6, CEP250, CLIP2, ODF2L -> Complex 10804.1
RNFT1, LMLN, IL17RB -> Complex 10805.1
TBP, TAF1C, TAF1A, TAF1B, EPB41L4B, TAF1D -> Complex 10806.1
NFATC1, PPP3CB, PPP3CC, GSK3A, RCAN1, PPP3R1, PPP3CA, NFATC3, RCAN2, NFATC4, TNS4, PPP3R2, RCAN3, SIK3 -> Complex 10807.1
FOXO6, LNP1, FOXO3, PFKFB2, SRGAP2, PLEKHG5, SASH1, BRAF, TFEB, PTPN3, YWHAQ, MARK3, CDC25B, YWHAB, SFN, HDAC4, YWHAG, YWHAE, YWHAZ, FOXO4, YWHAH, DMTN, SPIRE1, FOXO1, TIAM1, MAP2K5, FAM53B, SMTNL2, ANKRD55, SAMD4B, SYDE2, KIAA0930, PLEKHA7, CRTC1, DENND4A, CLASP1, SRGAP1, PACS2, CDR2L, PTOV1, HOMEZ, SPIRE2, BAD, SPATA13, MAP3K3, ARHGEF38, MARK1, PI4KB, SAMD4A, HDAC5, MAP3K2, IRS2, GPSM3, CERT1 -> Complex 10808.1
RAMP2, OR7A5, GADL1, SLC25A42 -> Complex 10809.1
SPRR1B, NDST2, DIPK2B -> Complex 10810.1
SCO2, VPS4B, TUFM, ZFYVE19, FBXL12, VPS4A -> Complex 10811.1
FTH1, ZNF133, NCOA4 -> Complex 10812.1
ZSCAN12, P47929, EPPK1, KIR3DS1, DMKN, SLCO6A1, RNASE7 -> Complex 10813.1
RPLP0, ZBTB41, ZBTB47 -> Complex 10814.1
SFPQ, NONO, ESCO2, PSPC1, ORC6 -> Complex 10815.1
DOC2A, DOC2B, TTC21B -> Complex 10816.1
YDJC, KCNA10, STK32C, NAT14 -> Complex 10817.1
ST8SIA3, HFE, PXYLP1 -> Complex 10818.1
SAG, ARRB2, ARR3, ARRB1, BRPF1, TCOF1, UTP25 -> Complex 10819.1
KLHL41, ZNF81, KLHL40, CEP85L, ZNF746, ELAPOR1 -> Complex 10820.1
C3AR1, P2RX5, ARV1, RDH14, VEZT, ELOVL2 -> Complex 10821.1
PPP2R5A, ARHGEF2, C1orf21, DEPP1 -> Complex 10822.1
MAGEB2, FGF17, ANKRD17, FGFBP1, ZNF800, ANKHD1, BBX, ZNF48, NMNAT1, SDAD1 -> Complex 10823.1
GNAT3, RGS12, RGS14, GNG7, PPY, GNAI2, GNAI3, GNAO1, GNB3, GNAT2, GNAQ, GNG4, GNG10, GNG11, GNB1, GNB2, GNAI1, GNGT1, GNG5, GNA13, OTUD3, Q8WTQ1, SMPDL3B, GNB4, RIC8A, GNG12 -> Complex 10824.1
CALU, RCN2, RCN1, PTRH1, CHST8 -> Complex 10825.1
RTCA, STIM1, IL22RA2, UBE2J1 -> Complex 10826.1
MUSK, ST8SIA3, SUSD2, ADAM30 -> Complex 10827.1
NUPR1, SEMG1, IFNW1, SEMG2, BST2, MSS51, Q6ZV77, MUSTN1, BHLHE23, MTIF3 -> Complex 10828.1
BHLHE40, CDC25A, CDC25B, HIVEP2, FOXN2, CDC34, TFAP4, PDCD4, SPANXN3, EGFLAM, ZNF704, UBE2R2, USP37, STARD8, INKA1, USP47, TRPV6, FBXW11, NUDC, BTRC -> Complex 10829.1
IGF2, NMB, IGFBP2, INSL3, RNF123, PNPLA1, UBAC1 -> Complex 10830.1
PNLIP, PNLIPRP2, FAM186B -> Complex 10831.1
CALCOCO2, CHRDL1, AZI2, TBK1 -> Complex 10832.1
NACA, ZNF544, ZFP1, ZNF227, MAP3K20 -> Complex 10833.1
FIGNL1, NAPRT, KYAT3, CIART, RBP7 -> Complex 10834.1
CPT2, TSFM, GUK1, PCK2, TRMT5, FAHD1, ABHD11 -> Complex 10835.1
